Tryptophan metabolism in an organism that the file does not name
Subsystem of OptFlux repository model iVW583, a genome-scale metabolic model of an organism that the file does not name. It holds 12 reactions and 12 genes.

1. unspecific monooxygenase, EC 1.14.14.1
   MELATONIN + O2 => HMELATONIN  (cytoplasm)
   Genes: Contig1727.orf3

2. unspecific monooxygenase, EC 1.14.14.1
   MELATONIN + O2 => HMELATONIN  (cytoplasm)
   Genes: Contig1971.orf9

3. amidase, EC 3.5.1.4
   IAD => IAC + NH3  (cytoplasm)
   Genes: Contig854.orf3

4. amidase, EC 3.5.1.4
   IAD => IAC + NH3  (cytoplasm)
   Genes: Contig1605.orf1

5. amidase, EC 3.5.1.4
   IAD => IAC + NH3  (cytoplasm)
   Genes: Contig1757.orf2

6. amidase, EC 3.5.1.4
   IAD => IAC + NH3  (cytoplasm)
   Genes: Contig1952.orf8

7. amidase, EC 3.5.1.4
   IAD => IAC + NH3  (cytoplasm)
   Genes: Contig2004.orf5

8. amidase, EC 3.5.1.4
   IAD => IAC + NH3  (cytoplasm)
   Genes: Contig2025.orf2

9. amidase, EC 3.5.1.4
   IAD => IAC + NH3  (cytoplasm)
   Genes: Contig2055.orf3

10. amidase, EC 3.5.1.4
   IAD => IAC + NH3  (cytoplasm)
   Genes: Contig2065.orf11

11. amidase, EC 3.5.1.4
   IAD => IAC + NH3  (cytoplasm)
   Genes: Contig2133.orf29

12. amidase, EC 3.5.1.4
   IAD => IAC + NH3  (cytoplasm)
   Genes: Contig2149.orf2